Gene set: ATIAS_PATHOGEN_NETWORK_CLUSTER_4
Species: Arabidopsis thaliana
Database: PlantGSEA
Description: Enriched GO terms:plastid; P-P-bond-hydrolysis-driven transmembrane transporter activity; cation-transporting ATPase activity from  Atias et al. BMC Syst Biol. 2009; 3: 86
Collection: other

Genes (93):
AAC3, ACA1, ACA11, ACA2, AGK2, ALIS1, APL1, AT1G08940, AT1G13470, AT1G22410, AT1G26920, AT1G29310, AT1G32470, AT1G63830, AT1G65820, AT1G76070, AT2G01870, AT2G03510, AT2G17740, AT2G26440, AT2G26690, AT2G27660, AT2G28940, AT2G45010, AT2G46620,
AT3G09830, AT3G10060, AT3G13910, AT3G45620, AT3G47480, AT3G52800, AT3G54400, AT4G01150, AT4G11300, AT4G24920, AT4G26060, AT4G33910, AT4G39970, AT5G08050, AT5G19240, AT5G24210, AT5G25440, AT5G45280, AT5G50460, AT5G51110, AT5G57340, AT5G66070, ATERDJ3B, ATPD, BCS1,
CA1, CAD1, CAM2, CHI, CNBT1, CNX1, CPK28, CPK6, CRK13, CRK14, EFE, G4, GAPA-2, GGH2, HCF173, LrgB, LYM2, MEK1, P4H5, PA200, PAD4, PAPP2C, PI4K GAMMA 4, PIP2A, PnsB5,
PnsL1, PnsL2, PSK4, RAB1A, RLP42, RSH2, SBPASE, SGT1B, SIB1, TRX2, TRX5, TRXF1, VSR6, WNK4, WR3, WRKY46, WRKY8, XTH31
